Pathway figure: Mapping of drug activity network: Visualization of complete network pathway to map hub nodes
Paper: Antimicrobial activity of methanolic extracts of Vernonia cinerea against Xanthomonas oryzae and identification of their compounds using in silico techniques. Tushar Joshi, et al. PLoS One. 2021;16(6):e0252759. PMC8202908, F6
